Cd209g (MGI:MGI:1917442)
Organism: Mus musculus
Type: Gene Ontology causal activity model

Annotated activities:
- Cd209g has carbohydrate binding [PMID 16682406]